Regulator: ZNF536 (zinc finger protein 536)
Species: Homo sapiens
Database: CollecTRI2
Regulator class: DNA-binding transcription factor
Content: signed links from curated resources and from text mining of abstracts (ExTRI2); counts in brackets are statements of an increase or a decrease

Targets with no sign in the literature, given a positive sign by the database's default rules (11):
- DLX2 (distal-less homeobox 2): ExTRI2; PMID 38187542
- GRHL3 (grainyhead like transcription factor 3): ExTRI2; PMID 38187542
- ID3 (inhibitor of DNA binding 3): ExTRI2; PMID 38187542
- NFIX (nuclear factor I X): ExTRI2; PMID 38187542
- NKX2-3 (NK2 homeobox 3): ExTRI2; PMID 38187542
- PITX1 (paired like homeodomain 1): ExTRI2; PMID 38187542
- PITX2 (paired like homeodomain 2): ExTRI2; PMID 38187542
- RUNX1 (RUNX family transcription factor 1): ExTRI2; PMID 38187542
- SOX2 (SRY-box transcription factor 2): ExTRI2; PMID 38187542
- TBX1 (T-box transcription factor 1): ExTRI2; PMID 38187542
- TP63 (tumor protein p63): ExTRI2; PMID 38187542
